transcription initiation factor TFIID subunit 6
KEGG ortholog K03131
Symbol: TAF6

## Pathways
* Basal transcription factors (map03022)

## Diseases
* Alazami-Yuan syndrome (H02694)

## Functional classification
* KEGG Orthology (KO) > Brite Hierarchies > Protein families: genetic information processing > Transcription machinery
* KEGG Orthology (KO) > Brite Hierarchies > Protein families: genetic information processing > Chromosome and associated proteins
* Transcription machinery > Eukaryotic type > RNA polymerase II system > Basal transcription factors > TFIID
* Transcription machinery > Eukaryotic type > RNA polymerase II system > Coactivators > SAGA/TFTC/STAGA complex
* Chromosome and associated proteins > Eukaryotic type > Histone modification proteins > HAT complexes > PCAF complex
* Chromosome and associated proteins > Eukaryotic type > Histone modification proteins > HAT complexes > STAGA complex
* Chromosome and associated proteins > Eukaryotic type > Histone modification proteins > HAT complexes > TFTC complex
* Chromosome and associated proteins > Eukaryotic type > Histone modification proteins > HAT complexes > SAGA complex
* Chromosome and associated proteins > Eukaryotic type > Histone modification proteins > HAT complexes > SLIK complex

## Genes in model organisms
* Homo sapiens (human): TAF6L, TAF6
* Mus musculus (house mouse): Taf6, Taf6l
* Drosophila melanogaster (fruit fly): mia, Taf6
* Caenorhabditis elegans (nematode): taf-6.1
* Saccharomyces cerevisiae (budding yeast): TAF6
* Arabidopsis thaliana (thale cress): TAFII59, TAF6B
* Rattus norvegicus (rat): Taf6, Taf6l
* Danio rerio (zebrafish): taf6, taf6l
* Schizosaccharomyces pombe (fission yeast): taf6
* Oryza sativa japonica (Japanese rice): 4324027

## Cross-references
* GO: 0016251

## References
* Sanders SL et al. Molecular characterization of Saccharomyces cerevisiae TFIID. Mol Cell Biol 22:6000-13 (2002) doi:10.1128/MCB.22.16.6000-6013.2002
